Organism: Saccharomyces cerevisiae S288C
Source: CYC2008 curated catalogue

Subunits:
1. REC102
2. REC104
3. SPO11

Method: Affinity Capture-Western
References: PMID 12897161

Complex: meiotic recombination initiation complex